Organism: Albidiferax ferrireducens (strain ATCC BAA-621 / DSM 15236 / T118) (Rhodoferax ferrireducens)

Sub-pathway: L-histidine from 5-phospho-alpha-D-ribose 1-diphosphate
Step 1 of 9: ATP phosphoribosyltransferase, gene hisG (Rfer_2945), UniProt Q21U97, EC 2.4.2.17
  1-(5-phospho-beta-D-ribosyl)-ATP + diphosphate = 5-phospho-alpha-D-ribose 1-diphosphate + ATP [RHEA:18473]
  Location: Cytoplasm
  Evidence for the pathway: by sequence model
Step 1 of 9: ATP phosphoribosyltransferase regulatory subunit, gene hisZ (Rfer_2297), UniProt Q21W38
  Location: Cytoplasm
  Function: Required for the first step of histidine biosynthesis. May allow the feedback regulation of ATP phosphoribosyltransferase activity by histidine.
  Evidence for the pathway: by sequence model
Step 2 of 9: Phosphoribosyl-ATP pyrophosphatase, gene hisE (Rfer_2953), UniProt Q21U89, EC 3.6.1.31
  1-(5-phospho-beta-D-ribosyl)-ATP + H2O = 1-(5-phospho-beta-D-ribosyl)-5'-AMP + diphosphate + H(+) [RHEA:22828]
  Location: Cytoplasm
  Evidence for the pathway: by sequence model
Step 3 of 9: Phosphoribosyl-AMP cyclohydrolase, gene hisI (Rfer_2952), UniProt Q21U90, EC 3.5.4.19
  1-(5-phospho-beta-D-ribosyl)-5'-AMP + H2O = 1-(5-phospho-beta-D-ribosyl)-5-[(5-phospho-beta-D-ribosylamino)methylideneamino]imidazole-4-carboxamide [RHEA:20049]
  Cofactors: Mg(2+), Zn(2+)
  Location: Cytoplasm
  Function: Catalyzes the hydrolysis of the adenine ring of phosphoribosyl-AMP.
  Evidence for the pathway: by sequence model
Step 4 of 9: 1-(5-phosphoribosyl)-5-[(5-phosphoribosylamino)methylideneamino] imidazole-4-carboxamide isomerase, gene hisA (Rfer_2950), UniProt Q21U92, EC 5.3.1.16
  1-(5-phospho-beta-D-ribosyl)-5-[(5-phospho-beta-D-ribosylamino)methylideneamino]imidazole-4-carboxamide = 5-[(5-phospho-1-deoxy-D-ribulos-1-ylimino)methylamino]-1-(5-phospho-beta-D-ribosyl)imidazole-4-carboxamide [RHEA:15469]
  Location: Cytoplasm
  Evidence for the pathway: by sequence model
Step 5 of 9: Imidazole glycerol phosphate synthase subunit HisF, gene hisF (Rfer_2951), UniProt Q21U91, EC 4.3.2.10
  5-[(5-phospho-1-deoxy-D-ribulos-1-ylimino)methylamino]-1-(5-phospho-beta-D-ribosyl)imidazole-4-carboxamide + L-glutamine = D-erythro-1-(imidazol-4-yl)glycerol 3-phosphate + 5-amino-1-(5-phospho-beta-D-ribosyl)imidazole-4-carboxamide + L-glutamate + H(+) [RHEA:24793]
  Location: Cytoplasm
  Evidence for the pathway: by sequence model
Step 6 of 9: Imidazoleglycerol-phosphate dehydratase, gene hisB (Rfer_2948), UniProt Q21U94, EC 4.2.1.19
  D-erythro-1-(imidazol-4-yl)glycerol 3-phosphate = 3-(imidazol-4-yl)-2-oxopropyl phosphate + H2O [RHEA:11040]
  Location: Cytoplasm
  Evidence for the pathway: by sequence model

Pathway: L-histidine biosynthesis (amino-acid biosynthesis) in Albidiferax ferrireducens (strain ATCC BAA-621 / DSM 15236 / T118) (Rhodoferax ferrireducens).
